Text mining of the figure suggests these Homo sapiens genes: CGAS, FOXP3, RUNX1, KIT, CD28, CTLA4, IER3
Text mining of the figure suggests these Mus musculus genes: 16S, Cgas, Foxp3, Runx1, Kit, Ng, sho, Cd28, Ctla4, Ier3

Caption: cGAS is Highly Associated with Human IBD. (A) Workflow for the exploration of drugs for IBD including three steps: I) target discovery, identify highly inter-correlated microbiome-transcriptome interactions by using O2PLS based on the human cohort to reveal potential biomarkers in IBD; II) experimental validation, studies on intestinal bacteria for functional prediction based on TSEA and transcriptomes for drug screening based on LINCS, respectively; III) drug validation, showing the working model of brefeldin-a for treatment of IBD. (B) Functional enrichment network of Reactome based on the top 200 highly inter-correlated genes. cGAS signaling pathway and downstream effectors are highlighted in orange. Each node corresponds to a Reactome term; the node's size is the number of genes annotated to the term. Edges between nodes indicate genes shared between Reactome terms. IL, interleukin. (C) cGAS expression levels in the rectum. n = 49, 26, 23 independent samples for CD, UC, non-IBD. One-way ANOVA with Tukey's post hoc test determined significance. See also .
Paper: Microbial and genetic-based framework identifies drug targets in inflammatory bowel disease. Zhihan Wang, et al. Theranostics. 2021;11(15):7491-7506. PMC8210594, F1
Pathway figure: Microbial and genetic-based framework identifies drug targets in inflammatory bowel disease
